pathway: D-Alanine metabolism

ModelSEED model template for Gram-negative bacteria, version 7. Each reaction is followed by the functional roles that bring it into a model.

L-Alanine <=> D-Alanine (rxn00283; conditional)
  requires: Alanine racemase, biosynthetic (EC 5.1.1.1) OR Alanine racemase, catabolic (EC 5.1.1.1) OR Alanine racemase (EC 5.1.1.1) OR Aspartate racemase (EC 5.1.1.13)
2-Oxoglutarate + D-Alanine <=> Pyruvate + D-Glutamate (rxn00849; conditional)
  requires: D-alanine aminotransferase (EC 2.6.1.21)
ATP + D-Alanine + (D-Ala1->2Gro-1-P)n => ADP + Phosphate + H+ + D-Alanyl-alanyl-poly(glycerolphosphate) (rxn06669; conditional)